Reaction class: N1b-N1c:*-C5a:C1b+O1b-C1b+O1b
KEGG reaction class RC00865 (atom-type changes at the reaction centre, the different atoms and the matched atoms)

Substrate-product pairs
N6-Hydroxy-L-lysine / N6-Acetyl-N6-hydroxy-L-lysine
N5-Hydroxy-L-ornithine / N5-Acetyl-N5-hydroxy-L-ornithine
N5-Hydroxy-L-ornithine / N5-Anhydromevalonyl-N5-hydroxy-L-ornithine

Reactions
Acetyl-CoA + N6-Hydroxy-L-lysine <=> CoA + N6-Acetyl-N6-hydroxy-L-lysine (R03168)
N5-Hydroxy-L-ornithine + Acetyl-CoA <=> N5-Acetyl-N5-hydroxy-L-ornithine + CoA (R13749)
N5-Hydroxy-L-ornithine + Anhydromevalonyl-CoA <=> N5-Anhydromevalonyl-N5-hydroxy-L-ornithine + CoA (R13753)

Pathways
Biosynthesis of various siderophores (rn00975)
Metabolic pathways (rn01100)
Biosynthesis of secondary metabolites (rn01110)
Microbial metabolism in diverse environments (rn01120)

Orthologs
acetyl CoA:N6-hydroxylysine acetyl transferase [EC:2.3.1.102] (K03896)
N5-hydroxy-L-ornithine N5-transacylase [EC:2.3.1.-] (K22151)
N5-hydroxyornithine acetyltransferase [EC:2.3.1.-] (K22884)
